Organism: Fervidobacterium nodosum (strain ATCC 35602 / DSM 5306 / Rt17-B1)

Sub-pathway: L-tryptophan from chorismate
Step 5 of 5: Tryptophan synthase beta chain, gene trpB (Fnod_1254), UniProt A7HMG8, EC 4.2.1.20
  (1S,2R)-1-C-(indol-3-yl)glycerol 3-phosphate + L-serine = D-glyceraldehyde 3-phosphate + L-tryptophan + H2O [RHEA:10532]
  Cofactors: pyridoxal 5'-phosphate
  Evidence for the pathway: by sequence model

Pathway: L-tryptophan biosynthesis (amino-acid biosynthesis) in Fervidobacterium nodosum (strain ATCC 35602 / DSM 5306 / Rt17-B1).
